Type: synthetic organic

Targets:
1. CoV 3C-like (main) protease (inhibitor, inhibition; pKi 8.2; sars-cov; PMID 23994330)
2. CoV 3C-like (main) protease (inhibitor, inhibition; pKi 7.5; sars-cov-2; PMID 34313428)
3. CoV 3C-like (main) protease (inhibitor, inhibition; pKi 7.8; sars-cov-2; PMID 33510133, 34528437)

Ligand: YH-53